# EIF5A (eukaryotic translation initiation factor 5A)

Organism: Homo sapiens
Source: PhosphoSitePlus regulatory sites

Modified sites with a known effect (1):
- K47 acetylation: IVEMSTSkTGKHGHA | function: intracellular localization | note: excluded from nucleus and localized in cytoplasm, reduces the rate of hypucine synthesis | PMID 7578077

Protein type: Translation; Translation initiation
UniProt: P63241
